Relations of Homo sapiens ART1 in Comparative Toxicogenomics Database, through Pathway Commons

ART1 is affected by 5-azacytidine [PMID 20823114]; aristolochic acid A [PMID 33212167]; benzo[a]pyrene [PMID 27901495]; bisphenol A [PMID 31601247]; cadmium atom [PMID 35301059]; fulvestrant [PMID 31601247]; pinosylvin [PMID 23333577]; sodium arsenite [PMID 29301061].